Biosynthesis of betaenone C, probetaenone I, stemphyloxin II, compound 4 and 6 more in Parastagonospora nodorum SN15

Organism: Parastagonospora nodorum SN15 (NCBI taxon 321614)
Biosynthetic class: PKS
Locus: CH445335.1, positions 1238225-1260054
Annotation: completeness unknown, quality questionable.

Compounds
- betaenone C: SMILES CC[C@@H](C)[C@@H]1[C@]([C@H]2[C@@H](C[C@@](C[C@@H]2C(=O)[C@@]1(C)O)(C)O)C)(C)C(=O)/C=C\O; database ids npatlas:NPA002632, pubchem:23244602
- probetaenone I: SMILES CC[C@@H](C)[C@H]1C(=C[C@H]2C[C@H](C[C@H]([C@@H]2[C@@]1(C)C(=O)CCO)C)C)C; database ids pubchem:14078859
- stemphyloxin II: SMILES CC[C@@H](CO)[C@H]1[C@](C)(O)[C@@]2(O)/C(=C/O)C(=O)[C@]1(C)[C@@H]1[C@@H]2C[C@](C)(O)C[C@H]1C; database ids pubchem:139291705, npatlas:NPA032776
- compound 4: SMILES [H][C@]12[C@@](C[C@](C)(O)C[C@H]2C)([H])C([C@@](C)(O)[C@]([H])([C@H](C)CC)[C@]1(C)C(/C=C\O)=O)=O
- compound 6: SMILES [H][C@]12[C@@](C[C@](C)(O)C[C@H]2C)([H])C([C@@](C)(O)[C@]([H])([C@H](C)CC)[C@]1(C)C(CCO)=O)=O
- compound 7: SMILES [H][C@]12[C@@](C[C@](C)(O)C[C@H]2C)([H])C([C@@](C)(O)[C@]([H])([C@H](CO)CC)[C@]1(C)C(/C=C\O)=O)=O
- compound 9: SMILES [H][C@]12[C@@](C[C@](C)(O)C[C@H]2C)([H])C([C@@](C)(O)[C@]([H])([C@H](CO)CC)[C@]1(C)C(CCO)=O)=O
- compound 3: SMILES [H][C@]12[C@@](C[C@@H](C)C[C@H]2C)([H])[C@@H]3[C@@](C)(O3)[C@]([H])([C@H](C)CC)[C@]1(C)/C(O)=C/C([H])=O
- dehydroprobetaenone I: SMILES [H][C@]12[C@@](C[C@@H](C)C[C@H]2C)([H])C=C(C)[C@]([H])([C@H](C)CC)[C@]1(C)C(CCO)=O
- compound 5: SMILES [H][C@@]1([C@@]23C)[C@@](C[C@](C)(O)C[C@H]1C)([H])C(O)(C(O)(C([C@H](C)CC)3C)C)/C(C2=O)=C/O

Genes, in cluster order
- SNOG_07860 (EAT85326.1; 396 aa, - strand): hypothetical protein
- SNOG_07861 (EAT85327.2; 315 aa, - strand): hypothetical protein. predicted role: biosynthetic, additional
- SNOG_07862 (EAT85328.2; 314 aa, + strand): hypothetical protein. predicted role: biosynthetic, additional
- SNOG_07863 (EAT85329.1; 475 aa, - strand): hypothetical protein. predicted role: biosynthetic, additional; domains p450
- SNOG_07864 (EAT85330.1; 364 aa, + strand): hypothetical protein. predicted role: biosynthetic, additional; domain order PKS_ER
- SNOG_07865 (EAT85331.1; 513 aa, - strand): hypothetical protein. predicted role: biosynthetic, additional; domains p450
- SNOG_07866 (EAT85332.2; 2851 aa, + strand): hypothetical protein. predicted role: biosynthetic; domain order PKS_KS(Iterative-KS) - PKS_AT - PKS_DH - cMT - PKS_KR - PKS_PP - TD

References: PMID 31553484, doi:10.1002/chem.201904360